peptidoglycan tetrapeptide, glycan chain 1 (cpd26010) in ModelSEED biochemistry

formula C18H29N5O9R, charge -1; SMILES *[NH2+][C@@H](C)C(=O)N[C@H](CCC(=O)[O-])C(=O)N[C@@H](CCCC([NH3+])C(=O)[O-])C(=O)N[C@H](C)C(=O)[O-]

Synonyms: CPD0-1182

MetaCyc CPD0-1182

Formed in:
- H2O + peptidoglycan D-alanyl-DAP crosslink <=> peptidoglycan tetrapeptide, glycan chain 1 + peptidoglycan tetrapeptide, glycan chain 2 (rxn26052, EC 3.4.-.-)
Consumed in:
- peptidoglycan tetrapeptide, glycan chain 1 + peptidoglycan tetrapeptide, glycan chain 2 <=> D-Alanine + peptidoglycan DAP-DAP crosslink (rxn26333)
- peptidoglycan tetrapeptide, glycan chain 1 + EG10544-MONOMER <=> D-Alanine + peptidoglycan tripeptide-Lpp crosslink (rxn28717)